Pathway figure: Conceivable migration pathway related to PNETs based on literatures
Paper: CLEC3A, MMP7, and LCN2 as novel markers for predicting recurrence in resected G1 and G2 pancreatic neuroendocrine tumors. Masami Miki, et al. Cancer Med. 2019 Jul;8(8):3748-3760. PMC6639196, Figure 4
Candidate Homo sapiens genes, from OCR of the figure and alias matching: MMP7, CLEC3A, MTOR, PKP3, LCN2

Caption: The conceivable migration pathway related to PNETs based on literatures. Ref., reference; Ref.1, Ni J, et al Onco Targets Ther. 2018; Ref.2, Basu S, et al. PLoS One. 2015; Ref.3, Kundu ST, et al. Int J Cancer. 2008; Ref.4, Basu S, et al. Exp Cell Res. 2018; Ref.5, Tsunezumi J, et al. J Cell Biochem. 2009. CLEC3A, C type lectin domain family 3 member A; ECM, extracellular matrix; LCN2, lipocalin2; MMP7, matrix metalloproteinase‐7; mTOR, mammalian target of rapamycin; PI3K, phosphoinositide 3‐kinase; PIP2, phosphatidylinositol‐4,5‐bisphosphate; PIP3, phosphatidylinositol‐3,4,5‐trisphosphate; PKP3, Plakophilin3; PRL3, phosphatases of regenerating liver 3
